Reaction: Bis(4-hydroxyphenyl)methanol <=> 4,4'-Dihydroxybenzophenone
KEGG reaction R09103

Equation
Bis(4-hydroxyphenyl)methanol <=> 4,4'-Dihydroxybenzophenone

Compounds
* 4,4'-Dihydroxybenzophenone (C14220, C13H10O3)
* Bis(4-hydroxyphenyl)methanol (C18215, C13H12O3)

Substrate-product pairs
* 4,4'-Dihydroxybenzophenone / Bis(4-hydroxyphenyl)methanol (RC02647)

Pathways
* Bisphenol degradation (map00363)
* Microbial metabolism in diverse environments (map01120)

Enzymes
* (EC 1.1.-.-)

Comment
* bis(4-hydroxyphenyl)methanol dehydrogenase
